# SLC2A7
Organism: Homo sapiens
Protein name: Solute carrier family 2, facilitated glucose transporter member 7

Ligands in cell-cell communication lists:
D-Fructose: listed by MEBOCOST; metabolite transporter
D-Glucose: listed by MEBOCOST; metabolite transporter